Pathway figure: PREX2 contributes to radiation resistance by inhibiting radiotherapy-induced tumor immunogenicity via cGAS/STING/IFNs pathway in colorectal cancer
Paper: PREX2 contributes to radiation resistance by inhibiting radiotherapy-induced tumor immunogenicity via cGAS/STING/IFNs pathway in colorectal cancer. Mingzhou Li, et al. BMC Med. 2024;22:154. PMC11015576, F8
Automatic matches of the figure's words to Homo sapiens gene names (unchecked): HMGB1, PREX2, TBK1, CGAS, IRF3

Caption: A proposed model for illustrating the function and mechanism of PREX2 in CRC radiosensitization
